Equation: [[Fe-S] cluster scaffold protein carrying a second [4Fe-4S](2+) cluster] + N(6)-octanoyl-L-lysyl-[protein] + 2 oxidized [2Fe-2S]-[ferredoxin] + 2 S-adenosyl-L-methionine + 4 H(+) = [[Fe-S] cluster scaffold protein] + N(6)-[(R)-dihydrolipoyl]-L-lysyl-[protein] + 4 Fe(3+) + 2 hydrogen sulfide + 2 5'-deoxyadenosine + 2 L-methionine + 2 reduced [2Fe-2S]-[ferredoxin]
Left side:
- [[Fe-S] cluster scaffold protein carrying a second [4Fe-4S](2+) cluster]: GENERIC:14568; reactive part [4Fe-4S](2+) cluster (CHEBI:33722, position A); reactive part [4Fe-4S](2+) cluster (CHEBI:33722, position B)
- N(6)-octanoyl-L-lysyl-[protein]: GENERIC:9928; reactive part N(6)-octanoyl-L-lysine residue (CHEBI:78809)
- 2 x oxidized [2Fe-2S]-[ferredoxin]: GENERIC:10000; reactive part [2Fe-2S](2+) (CHEBI:33737)
- 2 x S-adenosyl-L-methionine [S-adenosyl-L-methionine zwitterion]: CHEBI:59789; formula C15H23N6O5S, charge 1; SMILES C[S+](CC[C@H]([NH3+])C(=O)[O-])C[C@H]1O[C@@H](n2cnc3c(N)ncnc32)[C@H](O)[C@@H]1O
- 4 x H(+) [hydron]: CHEBI:15378; formula H, charge 1; SMILES [H+]
Right side:
- [[Fe-S] cluster scaffold protein]: GENERIC:14569; reactive part [4Fe-4S](2+) cluster (CHEBI:33722, position A)
- N(6)-[(R)-dihydrolipoyl]-L-lysyl-[protein]: GENERIC:10475; reactive part N(6)-[(R)-dihydrolipoyl]-L-lysine residue (CHEBI:83100)
- 4 x Fe(3+) [iron(3+)]: CHEBI:29034; formula Fe, charge 3; SMILES [Fe+3]
- 2 x hydrogen sulfide [hydrosulfide]: CHEBI:29919; formula HS, charge -1; SMILES [SH-]
- 2 x 5'-deoxyadenosine: CHEBI:17319; formula C10H13N5O3, charge 0; SMILES C[C@H]1O[C@@H](n2cnc3c(N)ncnc32)[C@H](O)[C@@H]1O
- 2 x L-methionine [L-methionine zwitterion]: CHEBI:57844; formula C5H11NO2S, charge 0; SMILES CSCC[C@H]([NH3+])C(=O)[O-]
- 2 x reduced [2Fe-2S]-[ferredoxin]: GENERIC:10001; reactive part [2Fe-2S](1+) (CHEBI:33738)
Reaction SMILES (left to right): [SH]12[Fe]3[SH]4[Fe]1[SH]1[Fe+]2[SH]3[Fe+]41.[SH]12[Fe]3[SH]4[Fe]1[SH]1[Fe+]2[SH]3[Fe+]41.*N[C@@H](CCCCNC(=O)CCCCCCC)C(*)=O.S1[Fe+]S[Fe+]1.S1[Fe+]S[Fe+]1.C[S+](CC[C@H]([NH3+])C(=O)[O-])C[C@H]1O[C@@H](N2C=NC3=C2N=CN=C3N)[C@H](O)[C@@H]1O.C[S+](CC[C@H]([NH3+])C(=O)[O-])C[C@H]1O[C@@H](N2C=NC3=C2N=CN=C3N)[C@H](O)[C@@H]1O.[H+].[H+].[H+].[H+]>>[SH]12[Fe]3[SH]4[Fe]1[SH]1[Fe+]2[SH]3[Fe+]41.*N[C@@H](CCCCNC(=O)CCCC[C@@H](S)CCS)C(*)=O.[Fe+3].[Fe+3].[Fe+3].[Fe+3].[H][S-].[H][S-].C[C@H]1O[C@@H](N2C=NC3=C(N)N=CN=C32)[C@H](O)[C@@H]1O.C[C@H]1O[C@@H](N2C=NC3=C(N)N=CN=C32)[C@H](O)[C@@H]1O.CSCC[C@H]([NH3+])C(=O)[O-].CSCC[C@H]([NH3+])C(=O)[O-].S1[Fe]S[Fe+]1.S1[Fe]S[Fe+]1
Status: approved, chemically balanced.

Enzymes curated in Swiss-Prot (646 proteins, 620 organisms):
- Arabidopsis thaliana (Mouse-ear cress): LIP1P (Q8LEE8; experimental; PMID:12062419); LIP1 (Q9ZWT1; experimental; PMID:24872381, PMID:9808738)
- Escherichia coli (strain K12): lipA (P60716; experimental; PMID:15157071)
- Mycobacterium tuberculosis (strain ATCC 25618 / H37Rv): lipA (P9WK91; experimental; PMID:26841001)
- Saccharolobus solfataricus (strain ATCC 35092 / DSM 1617 / JCM 11322 / P2) (Sulfolobus solfataricus): lipA (Q97U63; experimental; PMID:16500612)
- Acidiphilium cryptum (strain JF-5): lipA (A5G2D2; by sequence model)
- Acidithiobacillus ferrooxidans (strain ATCC 23270 / DSM 14882 / CIP 104768 / NCIMB 8455) (Ferrobacillus ferrooxidans (strain ATCC 23270)): lipA (B7J7N7; by sequence model)
- Acidithiobacillus ferrooxidans (strain ATCC 53993 / BNL-5-31) (Leptospirillum ferrooxidans (ATCC 53993)): lipA (B5EMR4; by sequence model)
- Acidothermus cellulolyticus (strain ATCC 43068 / DSM 8971 / 11B): lipA (A0LTD9; by sequence model)
- Acidovorax ebreus (strain TPSY) (Diaphorobacter sp. (strain TPSY)): lipA (B9MB93; by sequence model)
- Acidovorax sp. (strain JS42): lipA (A1W2S7; by sequence model)
- Actinobacillus pleuropneumoniae serotype 3 (strain JL03): lipA (B0BRR9; by sequence model)
- Actinobacillus pleuropneumoniae serotype 5b (strain L20): lipA (A3N2P1; by sequence model)
- Actinobacillus pleuropneumoniae serotype 7 (strain AP76): lipA (B3H2J0; by sequence model)
- Actinobacillus succinogenes (strain ATCC 55618 / DSM 22257 / CCUG 43843 / 130Z): lipA (A6VM79; by sequence model)
- Aedes aegypti (Yellowfever mosquito) (Culex aegypti): AAEL009368 (Q16W22; by sequence model)
- Aeromonas hydrophila subsp. hydrophila (strain ATCC 7966 / DSM 30187 / BCRC 13018 / CCUG 14551 / JCM 1027 / KCTC 2358 / NCIMB 9240 / NCTC 8049): lipA (A0KNA3; by sequence model)
- Aeromonas salmonicida (strain A449): lipA (A4SJV5; by sequence model)
- Aeropyrum pernix (strain ATCC 700893 / DSM 11879 / JCM 9820 / NBRC 100138 / K1): lipA (Q9Y9E3; by sequence model)
- Afipia carboxidovorans (strain ATCC 49405 / DSM 1227 / KCTC 32145 / OM5) (Oligotropha carboxidovorans): lipA (B6JDY1; by sequence model)
- Agrobacterium fabrum (strain C58 / ATCC 33970) (Agrobacterium tumefaciens (strain C58)): lipA (Q8UFG1; by sequence model)
- Ajellomyces capsulatus (strain G186AR / H82 / ATCC MYA-2454 / RMSCC 2432) (Darling's disease fungus) (Histoplasma capsulatum): HCBG_07690 (C0NXP6; by sequence model)
- Ajellomyces capsulatus (strain H143) (Darling's disease fungus) (Histoplasma capsulatum): HCDG_07601 (C6HLY2; by sequence model)
- Ajellomyces dermatitidis (strain ER-3 / ATCC MYA-2586) (Blastomyces dermatitidis): BDCG_05907 (C5GPL2; by sequence model)
- Alcanivorax borkumensis (strain ATCC 700651 / DSM 11573 / NCIMB 13689 / SK2): lipA (Q0VN36; by sequence model)
- Aliivibrio fischeri (strain ATCC 700601 / ES114) (Vibrio fischeri): lipA (Q5E6V9; by sequence model)
- Aliivibrio fischeri (strain MJ11) (Vibrio fischeri): lipA (B5FBJ6; by sequence model)
- Aliivibrio salmonicida (strain LFI1238) (Vibrio salmonicida (strain LFI1238)): lipA (B6EIF3; by sequence model)
- Alkalilimnicola ehrlichii (strain ATCC BAA-1101 / DSM 17681 / MLHE-1): lipA (Q0A8A4; by sequence model)
- Alkaliphilus metalliredigens (strain QYMF): lipA (A6TWC9; by sequence model)
- Anaeromyxobacter dehalogenans (strain 2CP-C): lipA (Q2IIW6; by sequence model)
- Anaeromyxobacter sp. (strain Fw109-5): lipA (A7HBU9; by sequence model)
- Anaplasma marginale (strain St. Maries): lipA (Q5PAD4; by sequence model)
- Anaplasma phagocytophilum (strain HZ): lipA (Q2GKX7; by sequence model)
- Aquifex aeolicus (strain VF5): lipA (O67368; by sequence model)
- Aromatoleum aromaticum (strain DSM 19018 / LMG 30748 / EbN1) (Azoarcus sp. (strain EbN1)): lipA (Q5P4B8; by sequence model)
- Arthroderma otae (strain ATCC MYA-4605 / CBS 113480) (Microsporum canis): MCYG_08114 (C5FZJ2; by sequence model)
- Aspergillus clavatus (strain ATCC 1007 / CBS 513.65 / DSM 816 / NCTC 3887 / NRRL 1 / QM 1276 / 107): ACLA_034510 (A1CJC4; by sequence model)
- Aspergillus fischeri (strain ATCC 1020 / DSM 3700 / CBS 544.65 / FGSC A1164 / JCM 1740 / NRRL 181 / WB 181) (Neosartorya fischeri): NFIA_070700 (A1D855; by sequence model)
- Aspergillus flavus (strain ATCC 200026 / FGSC A1120 / IAM 13836 / NRRL 3357 / JCM 12722 / SRRC 167): AFLA_100710 (B8NUL8; by sequence model)
- Aspergillus fumigatus (strain ATCC MYA-4609 / CBS 101355 / FGSC A1100 / Af293) (Neosartorya fumigata): AFUA_3G06560 (Q4WWP1; by sequence model)
- Aspergillus fumigatus (strain CBS 144.89 / FGSC A1163 / CEA10) (Neosartorya fumigata): AFUB_042490 (B0XYY2; by sequence model)
- Aspergillus nidulans (strain FGSC A4 / ATCC 38163 / CBS 112.46 / NRRL 194 / M139) (Emericella nidulans): AN9486 (Q5AQE4; by sequence model)
- Aspergillus niger (strain ATCC MYA-4892 / CBS 513.88 / FGSC A1513): An11g09760 (A5ABM5; by sequence model)
- Aspergillus oryzae (strain ATCC 42149 / RIB 40) (Yellow koji mold): AO090020000344 (Q2U4H2; by sequence model)
- Azoarcus olearius: lipA (A1K1U7; by sequence model)
- Azorhizobium caulinodans (strain ATCC 43989 / DSM 5975 / JCM 20966 / LMG 6465 / NBRC 14845 / NCIMB 13405 / ORS 571): lipA (A8I4L8; by sequence model)
- Azotobacter vinelandii (strain DJ / ATCC BAA-1303): lipA (C1DMR1; by sequence model)
- Bacillus anthracis: lipA (Q81XM8; by sequence model)
- Bacillus anthracis (strain A0248): lipA (C3PDK2; by sequence model)
- Bacillus anthracis (strain CDC 684 / NRRL 3495): lipA (C3LCA6; by sequence model)
- Bacillus cereus (strain 03BB102): lipA (C1EY56; by sequence model)
- Bacillus cereus (strain AH187): lipA (B7HUW3; by sequence model)
- Bacillus cereus (strain AH820): lipA (B7JDM3; by sequence model)
- Bacillus cereus (strain ATCC 10987 / NRS 248): lipA (Q72YB2; by sequence model)
- Bacillus cereus (strain ATCC 14579 / DSM 31 / CCUG 7414 / JCM 2152 / NBRC 15305 / NCIMB 9373 / NCTC 2599 / NRRL B-3711): lipA (Q816A0; by sequence model)
- Bacillus cereus (strain B4264): lipA (B7HCZ6; by sequence model)
- Bacillus cereus (strain G9842): lipA (B7IMZ7; by sequence model)
- Bacillus cereus (strain Q1): lipA (B9J3H2; by sequence model)
- Bacillus cereus (strain ZK / E33L): lipA (Q631Z7; by sequence model)
- Bacillus cytotoxicus (strain DSM 22905 / CIP 110041 / 391-98 / NVH 391-98): lipA (A7GUG3; by sequence model)
- Bacillus mycoides (strain KBAB4) (Bacillus weihenstephanensis): lipA (A9VNX6; by sequence model)
- Bacillus pumilus (strain SAFR-032): lipA (A8FH34; by sequence model)
- Bacillus subtilis (strain 168): lipA (O32129; by sequence model)
- Bacillus thuringiensis (strain Al Hakam): lipA (A0RKF7; by sequence model)
- Bacillus thuringiensis subsp. konkukian (strain 97-27): lipA (Q6HBT4; by sequence model)
- Bacillus velezensis (strain DSM 23117 / BGSC 10A6 / LMG 26770 / FZB42) (Bacillus amyloliquefaciens subsp. plantarum): lipA (A7Z8E8; by sequence model)
- Bacteroides fragilis (strain ATCC 25285 / DSM 2151 / CCUG 4856 / JCM 11019 / LMG 10263 / NCTC 9343 / Onslow / VPI 2553 / EN-2): lipA (Q5LGU6; by sequence model)
- Bacteroides fragilis (strain YCH46): lipA (Q64XQ0; by sequence model)
- Bacteroides thetaiotaomicron (strain ATCC 29148 / DSM 2079 / JCM 5827 / CCUG 10774 / NCTC 10582 / VPI-5482 / E50): lipA (Q8A029; by sequence model)
- Bartonella bacilliformis (strain ATCC 35685 / KC583 / Herrer 020/F12,63): lipA (A1USA0; by sequence model)
- Bartonella henselae (strain ATCC 49882 / DSM 28221 / CCUG 30454 / Houston 1) (Rochalimaea henselae): lipA (Q6G401; by sequence model)
- Bartonella quintana (strain Toulouse) (Rochalimaea quintana): lipA (Q6G166; by sequence model)
- Bartonella tribocorum (strain DSM 28219 / CCUG 45778 / CIP 105476 / IBS 506): lipA (A9IS79; by sequence model)
- Baumannia cicadellinicola subsp. Homalodisca coagulata: lipA (Q1LTM3; by sequence model)
- Beijerinckia indica subsp. indica (strain ATCC 9039 / DSM 1715 / NCIMB 8712): lipA (B2IB58; by sequence model)
- Beutenbergia cavernae (strain ATCC BAA-8 / DSM 12333 / CCUG 43141 / JCM 11478 / NBRC 16432 / NCIMB 13614 / HKI 0122): lipA (C5C4Y6; by sequence model)
- Blastomyces gilchristii (strain SLH14081) (Blastomyces dermatitidis): BDBG_06713 (C5JVC1; by sequence model)
- Bordetella avium (strain 197N): lipA (Q2L1D8; by sequence model)
- Bordetella bronchiseptica (strain ATCC BAA-588 / NCTC 13252 / RB50) (Alcaligenes bronchisepticus): lipA (Q7WR00; by sequence model)
- Bordetella parapertussis (strain 12822 / ATCC BAA-587 / NCTC 13253): lipA (Q7W222; by sequence model)
- Bordetella pertussis (strain Tohama I / ATCC BAA-589 / NCTC 13251): lipA (Q7W0K8; by sequence model)
- Bos taurus (Bovine): LIAS (Q5BIP7; by sequence model)
- Bradyrhizobium diazoefficiens (strain JCM 10833 / BCRC 13528 / IAM 13628 / NBRC 14792 / USDA 110): lipA1 (Q89LR6; by sequence model); lipA2 (Q89NW6; by sequence model)
- Bradyrhizobium sp. (strain BTAi1 / ATCC BAA-1182): lipA (A5EIM5; by sequence model)
- Bradyrhizobium sp. (strain ORS 278): lipA (A4YUR5; by sequence model)
- Branchiostoma floridae (Florida lancelet) (Amphioxus): BRAFLDRAFT_125969 (C3Y3G4; by sequence model)
- Brucella abortus (strain 2308): lipA (Q2YPV8; by sequence model)
- Brucella abortus (strain S19): lipA (B2S5X5; by sequence model)
- Brucella abortus biovar 1 (strain 9-941): lipA (Q57D15; by sequence model)
- Brucella anthropi (strain ATCC 49188 / DSM 6882 / CCUG 24695 / JCM 21032 / LMG 3331 / NBRC 15819 / NCTC 12168 / Alc 37) (Ochrobactrum anthropi): lipA (A6X0M7; by sequence model)
- Brucella canis (strain ATCC 23365 / NCTC 10854 / RM-666): lipA (A9M5D7; by sequence model)
- Brucella melitensis biotype 1 (strain ATCC 23456 / CCUG 17765 / NCTC 10094 / 16M): lipA (P65281; by sequence model)
- Brucella melitensis biotype 2 (strain ATCC 23457): lipA (C0RJ95; by sequence model)
- Brucella ovis (strain ATCC 25840 / 63/290 / NCTC 10512): lipA (A5VQP8; by sequence model)
- Brucella suis (strain ATCC 23445 / NCTC 10510): lipA (B0CGS4; by sequence model)
- Brucella suis biovar 1 (strain 1330): lipA (P65282; by sequence model)
- Brugia malayi (Filarial nematode worm): Bm1_23910 (A8PF69; by sequence model)
- Buchnera aphidicola subsp. Acyrthosiphon pisum (strain 5A): lipA (B8D962; by sequence model)
- Buchnera aphidicola subsp. Acyrthosiphon pisum (strain APS) (Acyrthosiphon pisum symbiotic bacterium): lipA (P57357; by sequence model)
- Buchnera aphidicola subsp. Acyrthosiphon pisum (strain Tuc7): lipA (B8D7G6; by sequence model)
- Buchnera aphidicola subsp. Baizongia pistaciae (strain Bp): lipA (Q89AL7; by sequence model)
- Buchnera aphidicola subsp. Cinara cedri (strain Cc): lipA (Q057Q7; by sequence model)
- Buchnera aphidicola subsp. Schizaphis graminum (strain Sg): lipA (Q8K9Q2; by sequence model)
- Burkholderia mallei (strain ATCC 23344): lipA (Q62N16; by sequence model)
- Burkholderia mallei (strain NCTC 10229): lipA (A2S5Y9; by sequence model)
- Burkholderia mallei (strain NCTC 10247): lipA (A3MR17; by sequence model)
- Burkholderia mallei (strain SAVP1): lipA (A1V016; by sequence model)
- Burkholderia pseudomallei (strain 1106a): lipA (A3NQX6; by sequence model)
- Burkholderia pseudomallei (strain 1710b): lipA (Q3JWL1; by sequence model)
- Burkholderia pseudomallei (strain 668): lipA (A3N576; by sequence model)
- Burkholderia pseudomallei (strain K96243): lipA (Q9EYP3; by sequence model)
- Burkholderia thailandensis (strain ATCC 700388 / DSM 13276 / CCUG 48851 / CIP 106301 / E264): lipA (Q2T1K5; by sequence model)
- Caenorhabditis elegans: lias-1 (Q21452; by sequence model)
- Caldanaerobacter subterraneus subsp. tengcongensis (strain DSM 15242 / JCM 11007 / NBRC 100824 / MB4) (Thermoanaerobacter tengcongensis): lipA (Q8R9E1; by sequence model)
- Caldicellulosiruptor bescii (strain ATCC BAA-1888 / DSM 6725 / KCTC 15123 / Z-1320) (Anaerocellum thermophilum): lipA (B9MQ24; by sequence model)
- Caldicellulosiruptor saccharolyticus (strain ATCC 43494 / DSM 8903 / Tp8T 6331): lipA (A4XHV2; by sequence model)
- Candida albicans (strain SC5314 / ATCC MYA-2876) (Yeast): LAB5 (P0CH67; by sequence model)
- Candida albicans (strain WO-1) (Yeast): LAB5 (P0CH68; by sequence model)
- Candida dubliniensis (strain CD36 / ATCC MYA-646 / CBS 7987 / NCPF 3949 / NRRL Y-17841) (Yeast): CD36_42180 (B9WFS9; by sequence model)
- Candida glabrata (strain ATCC 2001 / BCRC 20586 / JCM 3761 / NBRC 0622 / NRRL Y-65 / CBS 138) (Yeast) (Nakaseomyces glabratus): CAGL0I10923g (Q6FPY0; by sequence model)
- Candida tropicalis (strain ATCC MYA-3404 / T1) (Yeast): CTRG_00165 (C5M276; by sequence model)
- Caulobacter vibrioides (strain ATCC 19089 / CIP 103742 / CB 15) (Caulobacter crescentus): lipA (Q9A7I8; by sequence model)
- Caulobacter vibrioides (strain NA1000 / CB15N) (Caulobacter crescentus): lipA (B8GW82; by sequence model)
- Cereibacter sphaeroides (strain ATCC 17023 / DSM 158 / JCM 6121 / CCUG 31486 / LMG 2827 / NBRC 12203 / NCIMB 8253 / ATH 2.4.1.) (Rhodobacter sphaeroides): lipA (Q3J2P4; by sequence model)
- Cereibacter sphaeroides (strain ATCC 17025 / ATH 2.4.3) (Rhodobacter sphaeroides): lipA (A4WRC8; by sequence model)
- Cereibacter sphaeroides (strain ATCC 17029 / ATH 2.4.9) (Rhodobacter sphaeroides): lipA (A3PJL9; by sequence model)
- Cereibacter sphaeroides (strain KD131 / KCTC 12085) (Rhodobacter sphaeroides): lipA (B9KSE2; by sequence model)
- Chelativorans sp. (strain BNC1): lipA (Q11HV6; by sequence model)
- Chlamydia abortus (strain DSM 27085 / S26/3) (Chlamydophila abortus): lipA (Q5L4V4; by sequence model)
- Chlamydia caviae (strain ATCC VR-813 / DSM 19441 / 03DC25 / GPIC) (Chlamydophila caviae): lipA (Q821K6; by sequence model)
- Chlamydia felis (strain Fe/C-56) (Chlamydophila felis): lipA (Q256D6; by sequence model)
- Chlamydia muridarum (strain MoPn / Nigg): lipA (Q9PJI2; by sequence model)
- Chlamydia pneumoniae (Chlamydophila pneumoniae): lipA (Q9Z774; by sequence model)
- Chlamydia trachomatis serovar A (strain ATCC VR-571B / DSM 19440 / HAR-13): lipA (Q3KLD9; by sequence model)
- Chlamydia trachomatis serovar D (strain ATCC VR-885 / DSM 19411 / UW-3/Cx): lipA (O84562; by sequence model)
- Chlamydia trachomatis serovar L2 (strain ATCC VR-902B / DSM 19102 / 434/Bu): lipA (B0B8D2; by sequence model)
- Chlamydia trachomatis serovar L2b (strain UCH-1/proctitis): lipA (B0BA11; by sequence model)
- Chlamydomonas reinhardtii (Chlamydomonas smithii): LIP1P (A8I2V9; by sequence model); LIP1 (A8JGF7)
- Chlorobaculum parvum (strain DSM 263 / NCIMB 8327) (Chlorobium vibrioforme subsp. thiosulfatophilum): lipA (B3QNE9; by sequence model)
- Chlorobaculum tepidum (strain ATCC 49652 / DSM 12025 / NBRC 103806 / TLS) (Chlorobium tepidum): lipA (Q8KDH2; by sequence model)
- Chlorobium chlorochromatii (strain CaD3): lipA (Q3ARP5; by sequence model)
- Chlorobium limicola (strain DSM 245 / NBRC 103803 / 6330): lipA (B3ECK5; by sequence model)
- Chlorobium luteolum (strain DSM 273 / BCRC 81028 / 2530) (Pelodictyon luteolum): lipA (Q3B3Y5; by sequence model)
- Chlorobium phaeobacteroides (strain DSM 266 / SMG 266 / 2430): lipA (A1BFY3; by sequence model)
- Chlorobium phaeovibrioides (strain DSM 265 / 1930) (Prosthecochloris vibrioformis (strain DSM 265)): lipA (A4SEG3; by sequence model)
- Chloroflexus aggregans (strain MD-66 / DSM 9485): lipA (B8G782; by sequence model)
- Chloroflexus aurantiacus (strain ATCC 29364 / DSM 637 / Y-400-fl): lipA (B9LM70; by sequence model)
- Chloroflexus aurantiacus (strain ATCC 29366 / DSM 635 / J-10-fl): lipA (A9WEM1; by sequence model)
- Christiangramia forsetii (strain DSM 17595 / CGMCC 1.15422 / KT0803) (Gramella forsetii): lipA (A0M4W4; by sequence model)
- Chromobacterium violaceum (strain ATCC 12472 / DSM 30191 / JCM 1249 / CCUG 213 / NBRC 12614 / NCIMB 9131 / NCTC 9757 / MK): lipA (Q7NTF9; by sequence model)
- Citrifermentans bemidjiense (strain ATCC BAA-1014 / DSM 16622 / JCM 12645 / Bem) (Geobacter bemidjiensis): lipA (B5EAX0; by sequence model)
- Citrobacter koseri (strain ATCC BAA-895 / CDC 4225-83 / SGSC4696): lipA (A8AJH6; by sequence model)
- Clavibacter michiganensis subsp. michiganensis (strain NCPPB 382): lipA (A5CQ99; by sequence model)
- Clavibacter sepedonicus (Clavibacter michiganensis subsp. sepedonicus): lipA (B0RE24; by sequence model)
- Clavispora lusitaniae (strain ATCC 42720) (Yeast) (Candida lusitaniae): CLUG_04975 (C4YA37; by sequence model)
- Coccidioides posadasii (strain C735) (Valley fever fungus): CPC735_057610 (C5PIN8; by sequence model)
- Colwellia psychrerythraea (strain 34H / ATCC BAA-681) (Vibrio psychroerythus): lipA (Q484R8; by sequence model)
- Coprinopsis cinerea (strain Okayama-7 / 130 / ATCC MYA-4618 / FGSC 9003) (Inky cap fungus) (Hormographiella aspergillata): CC1G_03624 (A8N1T1; by sequence model)
- Corynebacterium aurimucosum (strain ATCC 700975 / DSM 44827 / CIP 107346 / CN-1) (Corynebacterium nigricans): lipA (C3PHK6; by sequence model)
- Corynebacterium diphtheriae (strain ATCC 700971 / NCTC 13129 / Biotype gravis): lipA (P61194; by sequence model)
- Corynebacterium efficiens (strain DSM 44549 / YS-314 / AJ 12310 / JCM 11189 / NBRC 100395): lipA (Q8FNP4; by sequence model)
- Corynebacterium glutamicum (strain ATCC 13032 / DSM 20300 / JCM 1318 / BCRC 11384 / CCUG 27702 / LMG 3730 / NBRC 12168 / NCIMB 10025 / NRRL B-2784 / 534): lipA (Q8NNJ0; by sequence model)
- Corynebacterium glutamicum (strain R): lipA (A4QFS3; by sequence model)
- Corynebacterium jeikeium (strain K411): lipA (Q4JWE0; by sequence model)
- Corynebacterium kroppenstedtii (strain DSM 44385 / JCM 11950 / CIP 105744 / CCUG 35717): lipA (C4LI04; by sequence model)
- Corynebacterium urealyticum (strain ATCC 43042 / DSM 7109): lipA (B1VHG8; by sequence model)
- Coxiella burnetii (strain CbuG_Q212) (Coxiella burnetii (strain Q212)): lipA (B6IZL4; by sequence model)
- Coxiella burnetii (strain CbuK_Q154) (Coxiella burnetii (strain Q154)): lipA (B6J7S3; by sequence model)
- Coxiella burnetii (strain Dugway 5J108-111): lipA (A9KFW5; by sequence model)
- Coxiella burnetii (strain RSA 331 / Henzerling II): lipA (A9NDX8; by sequence model)
- Coxiella burnetii (strain RSA 493 / Nine Mile phase I): lipA (Q83C63; by sequence model)
- Cronobacter sakazakii (strain ATCC BAA-894) (Enterobacter sakazakii): lipA (A7MNP9; by sequence model)
- Cryptococcus deneoformans (strain B-3501A) (Cryptococcus neoformans var. neoformans serotype D): CNBI2500 (P0CO59; by sequence model)
- Cryptococcus deneoformans (strain JEC21 / ATCC MYA-565) (Cryptococcus neoformans var. neoformans serotype D): CNL04340 (P0CO58; by sequence model)
- Culex quinquefasciatus (Southern house mosquito) (Culex pungens): CPIJ004250 (B0WAU6; by sequence model)
- Cupriavidus metallidurans (strain ATCC 43123 / DSM 2839 / NBRC 102507 / CH34) (Ralstonia metallidurans): lipA (Q1LSC9; by sequence model)
- Cupriavidus necator (strain ATCC 17699 / DSM 428 / KCTC 22496 / NCIMB 10442 / H16 / Stanier 337) (Ralstonia eutropha): lipA (Q0KFE6; by sequence model)
- Cupriavidus pinatubonensis (strain JMP 134 / LMG 1197) (Cupriavidus necator (strain JMP 134)): lipA (Q477G5; by sequence model)
- Cupriavidus taiwanensis (strain DSM 17343 / BCRC 17206 / CCUG 44338 / CIP 107171 / LMG 19424 / R1) (Ralstonia taiwanensis (strain LMG 19424)): lipA (B2AG37; by sequence model)
- Cutibacterium acnes (strain DSM 16379 / KPA171202) (Propionibacterium acnes): lipA (Q6A9X0; by sequence model)
- Cytophaga hutchinsonii (strain ATCC 33406 / DSM 1761 / CIP 103989 / NBRC 15051 / NCIMB 9469 / D465): lipA (Q11Q84; by sequence model)
- Danio rerio (Zebrafish) (Brachydanio rerio): lias (Q6PHG4; by sequence model)
- Debaryomyces hansenii (strain ATCC 36239 / CBS 767 / BCRC 21394 / JCM 1990 / NBRC 0083 / IGC 2968) (Yeast) (Torulaspora hansenii): DEHA2G18854g (B5RUV1; by sequence model)
- Dechloromonas aromatica (strain RCB): lipA (Q47JD5; by sequence model)
- Deinococcus geothermalis (strain DSM 11300 / CIP 105573 / AG-3a): lipA (Q1IXJ7; by sequence model)
- Deinococcus radiodurans (strain ATCC 13939 / DSM 20539 / JCM 16871 / CCUG 27074 / LMG 4051 / NBRC 15346 / NCIMB 9279 / VKM B-1422 / R1): lipA (Q9RWA4; by sequence model)
- Delftia acidovorans (strain DSM 14801 / SPH-1): lipA (A9BPT7; by sequence model)
- Desulforamulus reducens (strain ATCC BAA-1160 / DSM 100696 / MI-1) (Desulfotomaculum reducens): lipA (A4J247; by sequence model)
- Desulfotalea psychrophila (strain LSv54 / DSM 12343): lipA (Q6ARK0; by sequence model)
- Dichelobacter nodosus (strain VCS1703A): lipA (A5EVQ3; by sequence model)
- Drosophila ananassae (Fruit fly): Las (B3M996; by sequence model)
- Drosophila erecta (Fruit fly): Las (B3NIL9; by sequence model)
- Drosophila grimshawi (Hawaiian fruit fly) (Idiomyia grimshawi): Las (B4J3F3; by sequence model)
- Drosophila melanogaster (Fruit fly): Las (Q7JQW6; by sequence model)
- Drosophila mojavensis (Fruit fly): Las (B4KYY0; by sequence model)
- Drosophila pseudoobscura pseudoobscura (Fruit fly): Las (Q2LYK1; by sequence model)
- Drosophila sechellia (Fruit fly): Las (B4IAA7; by sequence model)
- Drosophila willistoni (Fruit fly): Las (B4MXR6; by sequence model)
- Drosophila yakuba (Fruit fly): Las1 (B4IUG3; by sequence model); Las2 (B4PF83; by sequence model)
- Ectopseudomonas mendocina (strain ymp) (Pseudomonas mendocina): lipA (A4XYX3; by sequence model)
- Edwardsiella ictaluri (strain 93-146): lipA (C5BGD9; by sequence model)
- Ehrlichia canis (strain Jake): lipA (Q3YRT2; by sequence model)
- Ehrlichia chaffeensis (strain ATCC CRL-10679 / Arkansas): lipA (Q2GGX7; by sequence model)
- Ehrlichia ruminantium (strain Gardel): lipA (Q5FFK4; by sequence model)
- Ehrlichia ruminantium (strain Welgevonden): lipA (Q5HB02; by sequence model)
- Ehrlichia sennetsu (strain ATCC VR-367 / Miyayama) (Neorickettsia sennetsu): lipA (Q2GE84; by sequence model)
- Enterobacter sp. (strain 638): lipA (A4W814; by sequence model)
- Eremothecium gossypii (strain ATCC 10895 / CBS 109.51 / FGSC 9923 / NRRL Y-1056) (Yeast) (Ashbya gossypii): AGR231C (Q74ZH6; by sequence model)
- Erwinia tasmaniensis (strain DSM 17950 / CFBP 7177 / CIP 109463 / NCPPB 4357 / Et1/99): lipA (B2VBK1; by sequence model)
- Erythrobacter litoralis (strain HTCC2594): lipA (Q2NAD7; by sequence model)
- Escherichia coli (strain 55989 / EAEC): lipA (B7L9H2; by sequence model)
- Escherichia coli (strain ATCC 8739 / DSM 1576 / NBRC 3972 / NCIMB 8545 / WDCM 00012 / Crooks): lipA (B1IYI0; by sequence model)
- Escherichia coli (strain K12 / MC4100 / BW2952): lipA (C4ZWB5; by sequence model)
- Escherichia coli (strain SE11): lipA (B6I137; by sequence model)
- Escherichia coli (strain SMS-3-5 / SECEC): lipA (B1LKL9; by sequence model)
- Escherichia coli (strain UTI89 / UPEC): lipA (Q1RET3; by sequence model)
- Escherichia coli O127:H6 (strain E2348/69 / EPEC): lipA (B7UKR9; by sequence model)
- Escherichia coli O139:H28 (strain E24377A / ETEC): lipA (A7ZJ15; by sequence model)
- Escherichia coli O157:H7: lipA (P60718; by sequence model)
- Escherichia coli O157:H7 (strain EC4115 / EHEC): lipA (B5YQH9; by sequence model)
- Escherichia coli O17:K52:H18 (strain UMN026 / ExPEC): lipA (B7N9N3; by sequence model)
- Escherichia coli O1:K1 / APEC: lipA (A1A8Q3; by sequence model)
- Escherichia coli O45:K1 (strain S88 / ExPEC): lipA (B7MFQ1; by sequence model)
- Escherichia coli O6:H1 (strain CFT073 / ATCC 700928 / UPEC): lipA (P60717; by sequence model)
- Escherichia coli O6:K15:H31 (strain 536 / UPEC): lipA (Q0TK45; by sequence model)
- Escherichia coli O7:K1 (strain IAI39 / ExPEC): lipA (B7NLY7; by sequence model)
- Escherichia coli O8 (strain IAI1): lipA (B7M5F5; by sequence model)
- Escherichia coli O81 (strain ED1a): lipA (B7MRR5; by sequence model)
- Escherichia coli O9:H4 (strain HS): lipA (A7ZXQ4; by sequence model)
- Escherichia fergusonii (strain ATCC 35469 / DSM 13698 / CCUG 18766 / IAM 14443 / JCM 21226 / LMG 7866 / NBRC 102419 / NCTC 12128 / CDC 0568-73): lipA (B7LLI3; by sequence model)
- Flavobacterium johnsoniae (strain ATCC 17061 / DSM 2064 / JCM 8514 / BCRC 14874 / CCUG 350202 / NBRC 14942 / NCIMB 11054 / UW101) (Cytophaga johnsonae): lipA (A5FNF9; by sequence model)
- Flavobacterium psychrophilum (strain ATCC 49511 / DSM 21280 / CIP 103535 / JIP02/86): lipA (A6GZL9; by sequence model)
- Francisella philomiragia subsp. philomiragia (strain ATCC 25017 / CCUG 19701 / FSC 153 / O#319-036): lipA (B0TZD6; by sequence model)
- Francisella tularensis subsp. holarctica (strain FTNF002-00 / FTA): lipA (A7NBV0; by sequence model)
- Francisella tularensis subsp. holarctica (strain LVS): lipA (Q2A3R2; by sequence model)
- Francisella tularensis subsp. holarctica (strain OSU18): lipA (Q0BM68; by sequence model)
- Francisella tularensis subsp. mediasiatica (strain FSC147): lipA (B2SH72; by sequence model)
- Francisella tularensis subsp. novicida (strain ATCC 15482 / CCUG 33449 / U112): lipA (A0Q6Q2; by sequence model)
- Francisella tularensis subsp. tularensis (strain FSC 198): lipA (Q14IH3; by sequence model)
- Francisella tularensis subsp. tularensis (strain SCHU S4 / Schu 4): lipA (Q5NH21; by sequence model)
- Francisella tularensis subsp. tularensis (strain WY96-3418): lipA (A4IY90; by sequence model)
- Frankia alni (strain DSM 45986 / CECT 9034 / ACN14a): lipA (Q0RFE8; by sequence model)
- Frankia casuarinae (strain DSM 45818 / CECT 9043 / HFP020203 / CcI3): lipA (Q2J897; by sequence model)
- Fusarium vanettenii (strain ATCC MYA-4622 / CBS 123669 / FGSC 9596 / NRRL 45880 / 77-13-4) (Fusarium solani subsp. pisi): NECHADRAFT_66689 (C7Z527; by sequence model)
- Geobacillus kaustophilus (strain HTA426): lipA (Q5KVM7; by sequence model)
- Geobacillus sp. (strain WCH70): lipA (C5D7H5; by sequence model)
- Geobacillus thermodenitrificans (strain NG80-2): lipA (A4ISG5; by sequence model)
- Geobacter metallireducens (strain ATCC 53774 / DSM 7210 / GS-15): lipA (Q39QW1; by sequence model)
- Geobacter sp. (strain M21): lipA (C6DYX9; by sequence model)
- Geobacter sulfurreducens (strain ATCC 51573 / DSM 12127 / PCA): lipA (P61196; by sequence model)
- Geotalea daltonii (strain DSM 22248 / JCM 15807 / FRC-32) (Geobacter daltonii): lipA (B9M4F4; by sequence model)
- Geotalea uraniireducens (strain Rf4) (Geobacter uraniireducens): lipA (A5GCS6; by sequence model)
- Gillisella ampelina (strain ATCC BAA-846 / DSM 112012 / S4) (Agrobacterium vitis): lipA (B9JW84; by sequence model)
- Glaesserella parasuis serovar 5 (strain SH0165) (Haemophilus parasuis): lipA (B8F679; by sequence model)
- Gloeobacter violaceus (strain ATCC 29082 / PCC 7421): lipA2 (Q7NFJ9; by sequence model); lipA1 (Q7NLU2; by sequence model)
- Gluconobacter oxydans (strain 621H) (Gluconobacter suboxydans): lipA (Q5FNM1; by sequence model)
- Granulibacter bethesdensis (strain ATCC BAA-1260 / CGDNIH1): lipA (Q0BSW6; by sequence model)
- Haemophilus ducreyi (strain 35000HP / ATCC 700724): lipA (Q7VKB1; by sequence model)
- Haemophilus influenzae (strain 86-028NP): lipA (Q4QPL8; by sequence model)
- Haemophilus influenzae (strain ATCC 51907 / DSM 11121 / KW20 / Rd): lipA (P44463; by sequence model)
- Haemophilus influenzae (strain PittEE): lipA (A5UBB2; by sequence model)
- Haemophilus influenzae (strain PittGG): lipA (A5UFJ8; by sequence model)
- Hahella chejuensis (strain KCTC 2396): lipA (Q2SA38; by sequence model)
- Halalkalibacterium halodurans (strain ATCC BAA-125 / DSM 18197 / FERM 7344 / JCM 9153 / C-125) (Bacillus halodurans): lipA (Q9K7C9; by sequence model)
- Halobacterium salinarum (strain ATCC 29341 / DSM 671 / R1): lipA (B0R7C4; by sequence model)
- Halobacterium salinarum (strain ATCC 700922 / JCM 11081 / NRC-1) (Halobacterium halobium): lipA (Q9HN78; by sequence model)
- Halorhodospira halophila (strain DSM 244 / SL1) (Ectothiorhodospira halophila (strain DSM 244 / SL1)): lipA (A1WT98; by sequence model)
- Halorubrum lacusprofundi (strain ATCC 49239 / DSM 5036 / JCM 8891 / ACAM 34): lipA (B9LR22; by sequence model)
- Herminiimonas arsenicoxydans: lipA (A4G9C6; by sequence model)
- Histophilus somni (strain 129Pt) (Haemophilus somnus): lipA (Q0I1H8; by sequence model)
- Histophilus somni (strain 2336) (Haemophilus somnus): lipA (B0UVP7; by sequence model)
- Homo sapiens (Human): LIAS (O43766; by sequence model)
- Hydrogenovibrio crunogenus (strain DSM 25203 / XCL-2) (Thiomicrospira crunogena): lipA (Q31F42; by sequence model)
- Idiomarina loihiensis (strain ATCC BAA-735 / DSM 15497 / L2-TR): lipA (Q5QYE5; by sequence model)
- Janthinobacterium sp. (strain Marseille) (Minibacterium massiliensis): lipA (A6T345; by sequence model)
- Karelsulcia muelleri (strain GWSS) (Sulcia muelleri): lipA (A8Z609; by sequence model)
- Kineococcus radiotolerans (strain ATCC BAA-149 / DSM 14245 / SRS30216): lipA (A6WD63; by sequence model)
- Klebsiella pneumoniae subsp. pneumoniae (strain ATCC 700721 / MGH 78578): lipA (A6T689; by sequence model)
- Klebsiella variicola (strain 342) (Klebsiella pneumoniae): lipA (B5XZS6; by sequence model)
- Kluyveromyces lactis (strain ATCC 8585 / CBS 2359 / DSM 70799 / NBRC 1267 / NRRL Y-1140 / WM37) (Yeast) (Candida sphaerica): KLLA0F00836g (Q6CLS2; by sequence model)
- Kocuria rhizophila (strain ATCC 9341 / DSM 348 / NBRC 103217 / DC2201): lipA (B2GJ88; by sequence model)
- Komagataella phaffii (strain GS115 / ATCC 20864) (Yeast) (Pichia pastoris): PAS_chr1-4_0425 (C4QYF2; by sequence model)
- Koribacter versatilis (strain Ellin345): lipA (Q1II13; by sequence model)
- Laccaria bicolor (strain S238N-H82 / ATCC MYA-4686) (Bicoloured deceiver) (Laccaria laccata var. bicolor): LACBIDRAFT_181332 (B0CQH8; by sequence model)
- Lachancea thermotolerans (strain ATCC 56472 / CBS 6340 / NRRL Y-8284) (Yeast) (Kluyveromyces thermotolerans): KLTH0D09548g (C5DGZ5; by sequence model)
- Laribacter hongkongensis (strain HLHK9): lipA (C1D5T3; by sequence model)
- Legionella pneumophila (strain Corby): lipA (A5IGG3; by sequence model)
- Legionella pneumophila (strain Lens): lipA (Q5WYF5; by sequence model)
- Legionella pneumophila (strain Paris): lipA (Q5X703; by sequence model)
- Legionella pneumophila subsp. pneumophila (strain Philadelphia 1 / ATCC 33152 / DSM 7513): lipA (Q5ZXI6; by sequence model)
- Leifsonia xyli subsp. xyli (strain CTCB07): lipA (Q6AFG7; by sequence model)
- Leishmania braziliensis: LbrM19_V2.0670 (A4H9Z3; by sequence model)
- Leishmania infantum: LinJ19.0190 (A4HY57; by sequence model)
- Leishmania major: LmjF19.0350 (Q4QDI6; by sequence model)
- Leptospira biflexa serovar Patoc (strain Patoc 1 / ATCC 23582 / Paris): lipA (B0SQ03; by sequence model)
- Leptospira biflexa serovar Patoc (strain Patoc 1 / Ames): lipA (B0SGV6; by sequence model)
- Leptospira borgpetersenii serovar Hardjo-bovis (strain JB197): lipA (Q04T63; by sequence model)
- Leptospira borgpetersenii serovar Hardjo-bovis (strain L550): lipA (Q051I5; by sequence model)
- Leptospira interrogans serogroup Icterohaemorrhagiae serovar Lai (strain 56601): lipA (Q8F3V7; by sequence model)
- Leptospira interrogans serogroup Icterohaemorrhagiae serovar copenhageni (strain Fiocruz L1-130): lipA (Q72RU2; by sequence model)
- Leptothrix cholodnii (strain ATCC 51168 / LMG 8142 / SP-6) (Leptothrix discophora (strain SP-6)): lipA (B1XX30; by sequence model)

Enzyme classification: EC 2.8.1.8, lipoyl synthase
Gene Ontology function: GO:0016992 lipoate synthase activity
Cross-references: EcoCyc RXN0-949; MetaCyc RXN0-949; KEGG R07767
Rhea entry RHEA:16585. (part 1 of 2)
